MNXR168018: reaction in the MetaNetX namespace

Reaction: (2E)-octenoyl-[ACP] (MNXM1091246) + NADH (MNXM10) = octanoyl-[ACP] (MNXM1091247) + NAD(+) (MNXM8)
Not balanced or not checked.

The same reaction in each source database:
- Rhea 41528: (2E)-octenoyl-[ACP] + NADH + H(+) = octanoyl-[ACP] + NAD(+)
